Epg5 mouse PMID:27715390
GO-CAM causal activity model. Organism: Mus musculus.

Activities:
1. activity of Elp6 [PMID 27715390]
   occurs in: retinal cell [PMID 27715390]
   is causally upstream of or within ubiquitin recycling [PMID 27715390]
2. activity of Elp6 [PMID 27715390]
   occurs in: retina outer nuclear layer [PMID 27715390]
   is causally upstream of or within apoptotic process [PMID 27715390]
3. activity of Elp6 [PMID 27715390]
   occurs in: retina [PMID 27715390]
   is causally upstream of or within autophagy [PMID 27715390]
4. activity of Elp6 [PMID 27715390]
   is causally upstream of or within autophagosome maturation [PMID 27715390]
5. activity of Elp6 [PMID 27715390]
   is causally upstream of or within photoreceptor cell differentiation [PMID 27715390]
6. activity of Elp6 [PMID 27715390]
   is causally upstream of or within homeostasis of number of retina cells [PMID 27715390]
7. activity of Elp6 [PMID 27715390]
   is causally upstream of or within response to unfolded protein [PMID 27715390]
8. activity of Elp6 [PMID 27715390]
   is causally upstream of or within retina development in camera-type eye [PMID 27715390]

Gene products: Elp6